Drug: Anpocogin (USAN)
KEGG drug D12446

Properties:
* Formula: C401H617N111O148S12
* Exact mass: 9739.0815
* Mol weight: 9745.65
* Type: Peptide
* Sequence: KATMQCGENE KYDSCGSKEC DKKCKYDGVE EEDDEEPNVP CLVRVCHQDC VCEEGFYRNK DDKCVSAEDC ELDNMDFIYP GTRNP (Disulfide bridge: 6-50, 15-46, 20-41, 24-70, 52-64)

Efficacy:
* Anticoagulant, Antiviral

Targets:
* fVIIa/TF complex

Interactions:
* DDI search

Class:
* Blood modifier agent
* DG01950  Antithrombotic agent

Classification:
* Drug groups > Blood modifier agent > DG01950  Antithrombotic agent

Comment:
* Therapeutic treatment for COVID-19 and other viral diseases

Cross-references:
* CAS: 2725767-44-0
* PubChem: 497620859
